Organism: Arabidopsis thaliana (Mouse-ear cress)

Member: NADP-dependent malic enzyme 4, chloroplastic, gene NADP-ME4 (At1g79750), UniProt Q9CA83, EC 1.1.1.40
  (S)-malate + NADP(+) = pyruvate + CO2 + NADPH [RHEA:18253] PMID:16113210
  oxaloacetate + H(+) = pyruvate + CO2 [RHEA:15641] PMID:16113210
  Cofactors: Mg(2+), Mn(2+)
  Location: Plastid, chloroplast
  Function: The chloroplastic ME isoform decarboxylates malate shuttled from neighboring mesophyll cells. The CO(2) released is then refixed by ribulose-bisphosphate carboxylase. This pathway eliminates the photorespiratory loss of CO(2) that occurs in most plants (By similarity).

Pathway: C3 acid pathway (photosynthesis) in Arabidopsis thaliana (Mouse-ear cress).
